Flavonol (cpd01060) in ModelSEED biochemistry

formula C15H10O3, charge 0, mass 237.0; SMILES O=c1c(O)c(-c2ccccc2)oc2ccccc12; InChIKey HVQAJTFOCKOKIN-UHFFFAOYSA-N

Synonyms: 3-hydroxyflavone; flavon-3-ol

KEGG C01495; MetaCyc CPD-3261

Formed in:
- O2 + 2-Oxoglutarate + Dihydroflavonol => H2O + CO2 + Succinate + Flavonol (rxn05096, EC 1.14.11.23)
Consumed in:
- UDP-glucose + Flavonol => UDP + H+ + Flavonol 3-O-D-glucoside (rxn02340, EC 2.4.1.91)
- UDP-glucose + Flavonol => UDP + Flavonol 7-O-beta-D-glucoside (rxn05079, EC 2.4.1.237)